MNXR95145: Acyl-[acyl-carrier-protein] synthetase (n-C18:0)

Reaction: diphosphate + Octadecanoyl-ACP (n-C18:0ACP) + AMP = octadecanoate + ATP + acyl carrier protein
Not balanced or not checked.
Compounds:
- diphosphate (MNXM11; chebi:33019), HO7P2, charge -3, SMILES [H]OP(=O)([O-])OP(=O)([O-])[O-]
- Octadecanoyl-ACP (n-C18:0ACP) (MNXM3075; biggM:ocdcaACP), C29H55N2O8PS*, charge -1, SMILES [*]OP(=O)([O-])OCC(C)(C)C(O)C(=O)NCCC(=O)NCCSC(=O)CCCCCCCCCCCCCCCCC
- AMP (MNXM728294; chebi:456215), C10H12N5O7P, charge -2, SMILES NC1=NC=NC2=C1N=CN2[C@@H]1O[C@H](COP(=O)([O-])[O-])[C@@H](O)[C@H]1O
- octadecanoate (MNXM236; chebi:25629), C18H35O2, charge -1, SMILES CCCCCCCCCCCCCCCCCC(=O)[O-]
- ATP (MNXM3; chebi:30616), C10H12N5O13P3, charge -4, SMILES NC1=NC=NC2=C1N=CN2[C@@H]1O[C@H](COP(=O)([O-])OP(=O)([O-])OP(=O)([O-])[O-])[C@@H](O)[C@H]1O
- acyl carrier protein (named as in the source reaction)
EC numbers: 6.2.1.20 (long-chain-fatty-acid--[acyl-carrier-protein] ligase)

The same reaction in each source database:
- BiGG AACPS6 (Acyl-[acyl-carrier-protein] synthetase (n-C18:0)): AMP C10H12N5O7P + Octadecanoyl-ACP (n-C18:0ACP) + Diphosphate = Acyl carrier protein + ATP C10H12N5O13P3 + Octadecanoate (n-C18:0)
- BiGG AACPS6_1 (Long-chain-fatty-acid-[acyl-carrier-protein] ligase (18:0)): AMP C10H12N5O7P + H+ + Octadecanoyl-ACP (n-C18:0ACP) + Diphosphate = Acyl carrier protein + ATP C10H12N5O13P3 + Octadecanoate (n-C18:0)
